PCYT1B (Homo sapiens): relations recorded in HumanCyc
Pathway Commons derived these pairs by rule from the database's reactions. Any PMIDs belong to those reactions, and may not test the pair.

PCYT1B catalyses a step that follows the step catalysed by CTPS1 [PMID 9593753, 10899599, 16179339, 16820675]; CTPS2 [PMID 9593753, 10899599, 16179339, 16820675]; ENPP7; NME1 [PMID 9924799]; NME2 [PMID 9924799]; NME2P1; NME3; NME4 [PMID 9098850]; NME5; NME6; NME7; SMPD1; SMPD2; SMPD3; SMPD4 [PMID 16517606].
PCYT1B catalyses a step that precedes the step catalysed by ADPRM.